Organism: Staphylococcus aureus (strain Mu50 / ATCC 700699)

Member: S-adenosylmethionine:tRNA ribosyltransferase-isomerase, gene queA (SAV1640), UniProt P65950, EC 2.4.99.17
  7-aminomethyl-7-carbaguanosine(34) in tRNA + S-adenosyl-L-methionine = epoxyqueuosine(34) in tRNA + adenine + L-methionine + 2 H(+) [RHEA:32155]
  Location: Cytoplasm
  Function: Transfers and isomerizes the ribose moiety from AdoMet to the 7-aminomethyl group of 7-deazaguanine (preQ1-tRNA) to give epoxyqueuosine (oQ-tRNA).
  Evidence for the pathway: by sequence model
Member: NADPH-dependent 7-cyano-7-deazaguanine reductase, gene queF (SAV0728), UniProt Q99VP5, EC 1.7.1.13
  7-aminomethyl-7-carbaguanine + 2 NADP(+) = 7-cyano-7-carbaguanine + 2 NADPH + 3 H(+) [RHEA:13409]
  Location: Cytoplasm
  Evidence for the pathway: by sequence model
Member: Epoxyqueuosine reductase QueH, gene queH (SAV2591), UniProt A0A0H3JUG6, EC 1.17.99.6
  epoxyqueuosine(34) in tRNA + AH2 = queuosine(34) in tRNA + A + H2O [RHEA:32159] PMID:28128549
  Function: Catalyzes the conversion of epoxyqueuosine (oQ) to queuosine (Q), which is a hypermodified base found in the wobble positions of tRNA(Asp), tRNA(Asn), tRNA(His) and tRNA(Tyr).
  Evidence for the pathway: curator inference (PMID:28128549)
Member: Queuine tRNA-ribosyltransferase, gene tgt (SAV1639), UniProt P66904, EC 2.4.2.29
  7-aminomethyl-7-carbaguanine + guanosine(34) in tRNA = 7-aminomethyl-7-carbaguanosine(34) in tRNA + guanine [RHEA:24104]
  Cofactors: Zn(2+)
  Function: Catalyzes the base-exchange of a guanine (G) residue with the queuine precursor 7-aminomethyl-7-deazaguanine (PreQ1) at position 34 (anticodon wobble position) in tRNAs with GU(N) anticodons (tRNA-Asp, -Asn, -His and -Tyr). Catalysis occurs through a double-displacement mechanism. The nucleophile active site attacks the C1' of nucleotide 34 to detach the guanine base from the RNA, forming a covalent enzyme-RNA intermediate. The proton acceptor active site deprotonates the incoming PreQ1, allowing a nucleophilic attack on the C1' of the ribose to form the product. After dissociation, two additional enzymatic reactions on the tRNA convert PreQ1 to queuine (Q), resulting in the hypermodified nucleoside queuosine (7-(((4,5-cis-dihydroxy-2-cyclopenten-1-yl)amino)methyl)-7-deazaguanosine).
  Evidence for the pathway: by sequence model

Pathway: tRNA-queuosine biosynthesis (trna modification) in Staphylococcus aureus (strain Mu50 / ATCC 700699).
